Tropane, piperidine and pyridine alkaloid biosynthesis in an organism that the file does not name
Subsystem of OptFlux repository model iCyn731, a genome-scale metabolic model of an organism that the file does not name. It holds 1 reaction and 1 gene.
The model file names no subsystems; reactions are grouped by the subsystem or pathway that their identifiers have in BiGG, VMH, KEGG or MetaCyc, so a group may be only a fragment of its pathway.

reaction | equation | compartment | EC | gene rule | PMID
carboxylesterase | H2O + Cocaine <-> H+ + Benzoate + Methyl ecgonine | cytosol | 3.1.1.1 | Cyan7425_4397 | -